N-Acetyl-D-glucosamine(anhydrous)N-Acetylmuramyl-tetrapeptide (cpd15398) in ModelSEED biochemistry

formula C36H57N7O18R, charge -1, mass 919.0; SMILES *C([NH3+])CCC[C@H](NC(=O)CC[C@@H](NC(=O)[C@H](C)NC(=O)[C@@H](C)O[C@H]1[C@H](O[C@@H]2O[C@H](CO)[C@@H](O)[C@H](O)[C@H]2NC(C)=O)C2COC(O2)[C@@H]1NC(C)=O)C(=O)[O-])C(=O)N[C@H](C)C(=O)[O-]

Synonyms: CPD0-2292; an N-acetyl-D-glucosamine-(anhydrous)-N-acetylmuramoyl-tetrapeptide

MetaCyc CPD0-2292; BiGG anhgm4p

Formed in:
- H+ [outside] + N-Acetyl-D-glucosamine(anhydrous)N-Acetylmuramyl-tetrapeptide [outside] <=> H+ [inside] + N-Acetyl-D-glucosamine(anhydrous)N-Acetylmuramyl-tetrapeptide [inside] (rxn08079)
- two linked disacharide tetrapeptide murein units (uncrosslinked, middle of chain) <=> 2 N-Acetyl-D-glucosamine(anhydrous)N-Acetylmuramyl-tetrapeptide (rxn08937)
- two linked disacharide tetrapeptide and tripeptide murein units (uncrosslinked, middle of chain) <=> N-Acetyl-D-glucosamine(anhydrous)N-Acetylmuramyl-tripeptide + N-Acetyl-D-glucosamine(anhydrous)N-Acetylmuramyl-tetrapeptide (rxn08938)
- 2 H+ + three disacharide linked murein units (tetrapeptide crosslinked tetrapeptide (A2pm->D-ala), one uncrosslinked tetrapaptide) (middle of chain) <=> N-Acetyl-D-glucosamine(anhydrous)N-Acetylmuramyl-tetrapeptide + two disacharide linked murein units, tetrapeptide corsslinked tetrapeptide (A2pm->D-ala) (middle of chain) (rxn08940)
- GlcNAc-MurNAc-tetrapeptide <=> H2O + N-Acetyl-D-glucosamine(anhydrous)N-Acetylmuramyl-tetrapeptide (rxn46932)
Consumed in:
- H2O + N-Acetyl-D-glucosamine(anhydrous)N-Acetylmuramyl-tetrapeptide <=> L-alanine-D-glutamate-meso-2,6-diaminoheptanedioate-D-alanine + N-Acetyl-D-glucosamine(anhydrous)N-Acetylmuramic acid (rxn08076)
- H2O + N-Acetyl-D-glucosamine(anhydrous)N-Acetylmuramyl-tetrapeptide <=> D-Alanine + N-Acetyl-D-glucosamine(anhydrous)N-Acetylmuramyl-tripeptide (rxn08077)
- H2O + 2 H+ + N-Acetyl-D-glucosamine(anhydrous)N-Acetylmuramyl-tetrapeptide <=> N-Acetyl-D-glucosamine + 1,6-anhydrous-N-Acetylmuramyl-tetrapeptide (rxn08078)